IMP + H2O = 5'-Phospho-ribosyl-4-carboxamido-5-formamido-imidazole ( Purine nucleotides and Nucleosides metabolism )

Organism: Homo sapiens
Source: INOH (Pathway Commons 12) MI0036683

Steps:

(1) Hydrolysis
Inputs: 5'-Phospho-ribosyl-4-carboxamido-5-formamido-imidazole
Outputs: IMP + H2O
Reversible.
Takes place in: cell
Catalysed by: ATIC
Where:
  5'-Phospho-ribosyl-4-carboxamido-5-formamido-imidazole = 5-formamido-1-(5-phospho-D-ribosyl)imidazole-4-carboxamide
Follows, from another pathway: IMP + Pyrophosphate = Hypoxanthine + D-5-Phospho-ribosyl 1-diphosphate ( Purine nucleotides and Nucleosides metabolism )

Genes (1): ATIC